Neuropharmacological activity of mistletoe, BDNF signalling
Biological activity of mistletoe: in vitro and in vivo studies and mechanisms of action. Anna Szurpnicka, et al. Arch Pharm Res. 2020;43(6):593-629. PMC7340679, F6

Mechanism of neuropharmacological activity of mistletoe, BDNF signalling. Mistletoe has been reported to increase brain-derived neurotrophic factor (BDNF) level. BDNF binds to tyrosine receptor kinase B leading to its phosphorylation and activation of signaling pathways. The P13K pathway activates AKT leading to neuronal survival whereas MAPK/ERK pathway leads to neuronal growth and differentiation

Text mining of the figure suggests these Homo sapiens genes: BDNF, NTRK2, PIK3CA, PIK3CG, PIK3R3, PIK3R4, PIK3CB, PIK3CD, PIK3R5, PIK3R6, MAPK14, MAPK3, MAPK8, MAPK11, MAPK13, MAPK12, MAPK1, MAPK9, MAPK10, MAK, AKT2, AKT3, AKT1
